MNXR199763: reaction in the MetaNetX namespace

Reaction: CO2 (MNXM13) + Cannabinol (MNXM45390) = cannabinolic acid (MNXM1413355)
Mass and charge balanced.

The same reaction in each source database:
- MetaCyc RXN-23071: cannabinolate + H+ => cannabinol + CO2
